Regulator: PRDM10 (PR/SET domain 10)
Species: Homo sapiens
Database: CollecTRI2
Regulator class: DNA-binding transcription factor
Content: signed links from curated resources and from text mining of abstracts (ExTRI2); counts in brackets are statements of an increase or a decrease

Activated targets (9):
- FASLG (Fas ligand): ExTRI2; PMID 34562314
- TNFSF10 (TNF superfamily member 10): ExTRI2; PMID 34562314
- FLCN (folliculin): ExTRI2 (2 up, 1 down); PMID 36440963, 37331486
- GZMB (granzyme B): ExTRI2 (2 up, 0 down); PMID 34562314
- IFNG (interferon gamma): ExTRI2 (2 up, 0 down); PMID 34562314
- EOMES (eomesodermin): ExTRI2; PMID 34562314
- BCL2 (BCL2 apoptosis regulator): ExTRI2, GOA (3 up, 0 down); PMID 31143550
- CADM3 (cell adhesion molecule 3): ExTRI2; PMID 31313299, 34969957
- KLRK1 (killer cell lectin like receptor K1): ExTRI2 (2 up, 0 down); PMID 34562314

Repressed targets (3):
- CD96 (CD96 molecule): ExTRI2; PMID 34562314
- GPNMB (glycoprotein nmb): ExTRI2 (0 up, 2 down); PMID 37331486
- TIGIT (T cell immunoreceptor with Ig and ITIM domains): ExTRI2; PMID 34562314

Targets with no sign in the literature, given a positive sign by the database's default rules (2):
- CDKN2A (cyclin dependent kinase inhibitor 2A): HTRI; PMID 19340300
- ALOX5 (arachidonate 5-lipoxygenase): ExTRI2; PMID 32096311
